Curated chemical-gene interactions, Comparative Toxicogenomics Database
Organism: Mus musculus

The compound results in decreased expression of mRNA:
- Il10, Il4 (PMID 12811023)

Compound: CX 659S (MeSH C418807)
